Pathway: glycolysis
Organism: Craterostigma plantagineum (Blue gem) (Torenia plantagineum)

Class: Carbohydrate degradation

Sub-pathway: pyruvate from D-glyceraldehyde 3-phosphate
Step 1 of 5: Glyceraldehyde-3-phosphate dehydrogenase, cytosolic, gene GAPC, UniProt Q42671, EC 1.2.1.12
  D-glyceraldehyde 3-phosphate + phosphate + NAD(+) = (2R)-3-phospho-glyceroyl phosphate + NADH + H(+) [RHEA:10300]
  Location: Cytoplasm
